A compound

Properties:
* Formula: C10H13NO3
* Exact mass: 195.0895
* Mol weight: 195.21

This compound is Damascenine.
KEGG compound C10588

Cross-references:
* CAS: 483-64-7
* PubChem: 12771
* ChEBI: 4311
* KNApSAcK: C00002333
* J-GLOBAL: J5.989G
